Glycerophosphoryl diester phosphodiesterase_ (ugpQ, b3449, UniProt P10908); also called Glycerophosphodiester phosphodiesterase

Organism: Escherichia coli K-12 MG1655
EC: 3.1.4.46
Location: Cytoplasm
General function: Involved in glycerophosphodiester phosphodiesterase activity
Specific function: Glycerophosphoryl diester phosphodiesterase hydrolyzes deacylated phospholipids to G3P and the corresponding alcohols

Reactions:
Glycerophosphodiester + Water <=> Alcohol + Glycerol 3-phosphate
a glycerophosphodiester + Water => Hydrogen ion + Alcohol + Glycerol 3-phosphate
a glycerophosphodiester + Water => an alcohol + Glycerol 3-phosphate + Hydrogen ion
A glycerophosphodiester + Water => an alcohol + Glycerol 3-phosphate

Pathways:
glycerol metabolism (PW000914); glycerol metabolism II (PW000915); glycerol metabolism III (sn-glycero-3-phosphoethanolamine) (PW000916); glycerol metabolism IV (glycerophosphoglycerol) (PW000917); glycerol metabolism V (glycerophosphoserine) (PW000918)

Metabolites:
glycerophosphoserine; Benzyl alcohol; Choline; Ethanolamine; Glycerol; Glycerol 3-phosphate; Glycerophosphocholine; Glycerophosphoglycerol; Glycerophosphoserine; Glycerylphosphorylethanolamine; Hydrogen ion; Inositol; L-Serine; Sn-Glycero-3-phospho-1-inositol; sn-glycero-3-phosphocholine; sn-glycero-3-phosphoethanolamine; Water

Gene Ontology:
Function: catalytic activity; glycerophosphodiester phosphodiesterase activity; hydrolase activity; hydrolase activity, acting on ester bonds; phosphoric diester hydrolase activity; phosphoric ester hydrolase activity
Process: alcohol metabolic process; alditol metabolic process; glycerol metabolic process; lipid metabolic process; metabolic process; polyol metabolic process; primary metabolic process; small molecule metabolic process

References:
PMID 9278503, PMID 16738553, PMID 2541415, PMID 18083802, PMID 3062310, PMID 8041620, PMID 1851953